ReactomeFI analysis of iTRAQ data from serum samples
A survey of proteomic biomarkers for heterotopic ossification in blood serum. Laura E. Edsberg, et al. J Orthop Surg Res. 2017;12:69. PMC5418723, F2

ReactomeFI analysis of iTRAQ data from serum samples. a Workflow pathway enrichment analysis iTRAQ data. All proteins quantified in the iTRAQ experiment, regardless of the disease state, were uploaded in cytoscape via ReactomeFI application. Genes were clustered based on pathway and sub-network annotations. A pathway enrichment analysis indicated that 90 pathways were enriched within the proteomic space of serum samples. b Reactome analysis serum samples. Proteins were clustered using ReactomeFI, and 13 major modules were identified. A pathway enrichment analysis was completed for each module using an FDR >0.01
